MNXR162097: Phospholipase D (22:6(4Z,7Z,10Z,13Z,16Z,19Z)/16:1(9Z)) (phosphatidylcholine)

Reaction: 1-4,7,10,13,16,19-docosahexaenoyl-2-9-hexadecenoyl-sn-glycerol-3-phosphate + choline = Phosphatidylcholine(22:6(4Z,7Z,10Z,13Z,16Z,19Z)/16:1(9Z)) + H2O
Not balanced or not checked.
Compounds:
- 1-4,7,10,13,16,19-docosahexaenoyl-2-9-hexadecenoyl-sn-glycerol-3-phosphate (MNXM1093585; biggM:pa226n31619Z)
- choline (MNXM90; chebi:15354), C5H14NO, charge 1, SMILES C[N+](C)(C)CCO
- Phosphatidylcholine(22:6(4Z,7Z,10Z,13Z,16Z,19Z)/16:1(9Z)) (MNXM1093811; biggM:pc226n31619Z)
- H2O (WATER; mnx:WATER), H2O, charge 0, SMILES [H]O[H]

The same reaction in each source database:
- BiGG PLDPC_DHA_HDE_c (Phospholipase D (22:6(4Z,7Z,10Z,13Z,16Z,19Z)/16:1(9Z)) (phosphatidylcholine)): Choline C5H14NO + H+ + 1-4,7,10,13,16,19-docosahexaenoyl-2-9-hexadecenoyl-sn-glycerol-3-phosphate = H2O H2O + Phosphatidylcholine(22:6(4Z,7Z,10Z,13Z,16Z,19Z)/16:1(9Z))
